Ortholog: altronate dehydratase large subunit
KEGG ortholog K16850
Symbol: uxaA2
EC: 4.2.1.7

## Reactions catalysed
* D-Altronate <=> 2-Dehydro-3-deoxy-D-gluconate + H2O (R01540)

## Pathways
* Pentose and glucuronate interconversions (map00040)
* Metabolic pathways (map01100)
* Microbial metabolism in diverse environments (map01120)

## Modules
* Galacturonate degradation, bacteria, galacturonate => pyruvate + glyceraldehyde-3P (M00631)

## Functional classification
* Enzymes > 4. Lyases > 4.2  Carbon-oxygen lyases > 4.2.1  Hydro-lyases > 4.2.1.7  altronate dehydratase

## Cross-references
* COG: COG2721
* GO: 0008789
